H3P44 (Homo sapiens): relations recorded in Comparative Toxicogenomics Database

H3P44 is affected by benzo[a]pyrene [PMID 27901495].